Organism: Homo sapiens

Regulation collected from pathway and interaction resources:
Binding partners, no direction known: FHL3 [HINT, HuRI, IntAct; PMID 33961781, 25416956, 31515488, 32296183]; SMAD1 [InnateDB, SPIKE; PMID 15231748]; TRAF1 [HuRI, IntAct; PMID 25416956, 31515488, 32296183]

Intercellular roles and location: intracellular

Target: ZNF512B
Identifier: Q96KM6
Protein name: Zinc finger protein 512B